Reaction: NADH (MNXM10) + Precorrin 3A (MNXM1367100) + 2 H(+) (MNXM1) + O2 (MNXM735438) = Precorrin 3B (MNXM1367115) + NAD(+) (MNXM8) + H2O (WATER)
Mass and charge balanced.
Compounds:
- NADH (MNXM10; chebi:57945), C21H27N7O14P2, charge -2, SMILES NC(=O)C1=CN([C@@H]2O[C@H](COP(=O)([O-])OP(=O)([O-])OC[C@H]3O[C@@H](N4C=NC5=C4N=CN=C5N)[C@H](O)[C@@H]3O)[C@@H](O)[C@H]2O)C=CC1
- Precorrin 3A (MNXM1367100; seedM:cpd03420), C43H42N4O16, charge -8, SMILES CC1C2=N/C(=C\C3=N/C(=C\C4=C(CC(=O)[O-])C(CCC(=O)[O-])=C(CC5=C(CCC(=O)[O-])C(CC(=O)[O-])=C1N5)N4)[C@@H](CCC(=O)[O-])[C@]3(C)CC(=O)[O-])[C@@H](CCC(=O)[O-])[C@]2(C)CC(=O)[O-]
- H(+) (MNXM1; mnx:PROTON), H, charge 1, SMILES [H+]
- O2 (MNXM735438; chebi:15379), O2, charge 0, SMILES O=O
- Precorrin 3B (MNXM1367115; seedM:cpd03833), C43H43N4O17, charge -7, SMILES C[C@]1(O)C2=C(CC(=O)[O-])C(CCC(=O)[O-])=C(CC3=C(CCC(=O)[O-])C(CC(=O)[O-])=C(CC4=NC(=CC5=N[C@]16OC(=O)C[C@@]6(C)[C@@H]5CCC(=O)[O-])[C@@](C)(CC(=O)[O-])[C@@H]4CCC(=O)[O-])N3)N2
- NAD(+) (MNXM8; chebi:57540), C21H26N7O14P2, charge -1, SMILES NC(=O)C1=CC=C[N+]([C@@H]2O[C@H](COP(=O)([O-])OP(=O)([O-])OC[C@H]3O[C@@H](N4C=NC5=C4N=CN=C5N)[C@H](O)[C@@H]3O)[C@@H](O)[C@H]2O)=C1
- H2O (WATER; mnx:WATER), H2O, charge 0, SMILES [H]O[H]

The same reaction in each source database:
- ModelSEED: NADH + O2 + 2 H+ + Precorrin 3A = H2O + NAD + Precorrin 3B

Names: precorrin-3A,NADH:oxygen oxidoreductase (20-hydroxylating); CobG; R05217; precorrin-3B synthase; precorrin-3X synthase
EC numbers: 1.14.13.83 (precorrin-3B synthase)
Source identifiers: ModelSEED rxn03532
MetaNetX MNXR197370
